Organism: Homo sapiens

Regulation collected from pathway and interaction resources:
ATM (Serine-protein kinase ATM) acts on [this gene product] [SPIKE; PMID 17525332]
IFTAP (Intraflagellar transport-associated protein) inhibits [this gene product] [SIGNOR; PMID 18433331]
Binding partners, no direction known: CSNK2B [HPRD, Lit-BM-17, SPIKE; PMID 10094400, 16713569]; ESR1 [Lit-BM-17, SPIKE; PMID 18025262]; NACA [BioGRID, HINT, Lit-BM-17; PMID 10982809, 21203952, 20214399, 33961781, 35201867, 35271311]; NACA [BioGRID, HINT, Lit-BM-17; PMID 10982809, 21203952, 20214399, 33961781, 35201867, 35271311]; TXLNA [HINT, InnateDB, IntAct; PMID 33961781, 25416956]

Intercellular roles and location: intracellular

Target: BTF3
Identifier: P20290
Protein name: Transcription factor BTF3